Ortholog: splicing factor 3B subunit 1
KEGG ortholog K12828
Symbol: SF3B1, SAP155

Pathways:
  Spliceosome (map03040)

Diseases:
  Myelodysplastic syndrome (H01481)
  Myelodysplastic/myeloproliferative neoplasms (H02410)
  Chronic myelomonocytic leukemia (H02411)

Functional classification:
  KEGG Orthology (KO) > Brite Hierarchies > Protein families: genetic information processing > Spliceosome
  KEGG Orthology (KO) > Brite Hierarchies > Protein families: genetic information processing > Chromosome and associated proteins
  Spliceosome > Complex A > U2 snRNP components > U2 snRNP specific factors
  Spliceosome > Complex B > U2 snRNP components > U2 snRNP specific factors
  Spliceosome > Complex C > U2 snRNP components > U2 SnRNP specific factors
  Chromosome and associated proteins > Eukaryotic type > Chromatin remodeling factors > B-WICH complex

Genes in model organisms:
  Homo sapiens (human): SF3B1
  Mus musculus (house mouse): Sf3b1
  Drosophila melanogaster (fruit fly): Sf3b1
  Caenorhabditis elegans (nematode): sftb-1
  Saccharomyces cerevisiae (budding yeast): HSH155
  Arabidopsis thaliana (thale cress): AT5G64270
  Rattus norvegicus (rat): Sf3b1
  Danio rerio (zebrafish): sf3b1
  Schizosaccharomyces pombe (fission yeast): prp10
  Oryza sativa japonica (Japanese rice): 4328284

References:
  Wang Q et al. Interactions of the yeast SF3b splicing factor. Mol Cell Biol 25:10745-54 (2005) doi:10.1128/MCB.25.24.10745-10754.2005
  Visconte V et al. SF3B1, a splicing factor is frequently mutated in refractory anemia with ring sideroblasts. Leukemia 26:542-5 (2012) doi:10.1038/leu.2011.232
  Habara Y et al. The fission yeast prp10(+) gene involved in pre-mRNA splicing encodes a homologue of highly conserved splicing factor, SAP155. Nucleic Acids Res 26:5662-9 (1998) PMID:9837997
